Candidate Homo sapiens genes, from OCR of the figure and alias matching: TCF7, BRCA1, LEF1, MID1, TERF2, CCNC, DAO, C1GALT1C1, AOC2, GLS, ADSL, SLC33A1, GCNT4

Caption: Significant metabolic pathways, Ubiquitin‐mediated proteolysis pathway and Adherens junction and Wnt signaling pathway for regulated genes associated with IS‐SM when compared to IS‐NSM. Abbreviations: LEF1, Lymphoid Enhancer‐Binding Factor 1; TCF7, Transcription Factor 7; BRCA1, BRCA1, DNA Repair Associated; TERF2, Telomeric Repeat‐Binding Factor 2; CCNC, Cyclin C; MID1, Midline 1; AOC2, Amine Oxidase, Copper Containing 2; C1GALT1C1, C1GALT1 Specific Chaperone 1; DAO, D‐Amino Acid Oxidase; GLS, Glutaminase; SLC33A1, Solute Carrier Family 33 Member 1; GCNT4, Glucosaminyl (N‐Acetyl) Transferase 4; ADSL, Adenylosuccinate Lyase.
Paper: Smoking affects gene expression in blood of patients with ischemic stroke. Xiyuan Cheng, et al. Ann Clin Transl Neurol. 2019 Sep;6(9):1748-1756. PMC6764500, F3
Pathway figure: Significant metabolic pathways, Ubiquitin‐mediated proteolysis pathway and Adherens junction and Wnt signaling pathway for regulated genes associated with IS‐SM when compared to IS‐NSM
